Caption: PRPP, phosphoribosyl pyrophosphate; FAICAR, N-formyl-5-aminoimidazole-4-carboxamide; IMP, inosine monophosphate; XMP, xanthosine monophosphate. Dotted arrow indicates multiple enzymatic reaction steps.
Paper: The biosynthetic pathway of 2-azahypoxanthine in fairy-ring forming fungus. Tomohiro Suzuki, et al. Sci Rep. 2016;6:39087. PMC5171910, Figure 1
Pathway figure: The biosynthetic pathway of 2-azahypoxanthine in fairy-ring forming fungus
